RAMP2
Organism: Homo sapiens
Identifier: O60895
Protein name: Receptor activity-modifying protein 2

Regulation collected from pathway and interaction resources:
CALCA (Calcitonin) activates RAMP2 [CellTalkDB, Cellinker, EMBRACE, Fantom5, Guide2Pharma, HINT, HPRD, Ramilowski2015, Reactome, connectomeDB2020, iTALK; PMID 16531504, 30139742, 11033437, 12565884, 14722252, 15692146, 9620797, 35324283]
CALCA (Calcitonin gene-related peptide 1) activates RAMP2 [CellTalkDB, Cellinker, EMBRACE, Fantom5, Guide2Pharma, HINT, HPRD, Ramilowski2015, Reactome, connectomeDB2020, iTALK; PMID 16531504, 30139742, 11033437, 12565884, 14722252, 15692146, 9620797, 35324283]
ADM (Pro-adrenomedullin) activates RAMP2 [CellTalkDB, EMBRACE, Fantom5, Guide2Pharma, HINT, HPMR, Ramilowski2015, Reactome, Wang, connectomeDB2020, iTALK; PMID 9620797, 30139742, 11693189, 12565884, 32296767]
ADM2 (Protein ADM2) activates RAMP2 [CellTalkDB, Cellinker, Guide2Pharma, Reactome, connectomeDB2020; PMID 32196115, 20596793, 21658025, 29059473, 30139743]
CALCB (Calcitonin gene-related peptide 2) activates RAMP2 [CellTalkDB, EMBRACE, Guide2Pharma, Ramilowski2015, Reactome; PMID 16531504, 26423127, 11693189, 9620797]
IAPP (Islet amyloid polypeptide) activates RAMP2 [CellTalkDB, Cellinker, Fantom5, Guide2Pharma, HPRD, KEGG, Ramilowski2015, Reactome, connectomeDB2020, iTALK; PMID 16531504, 24169554]
ADCYAP1 (Pituitary adenylate cyclase-activating polypeptide) acts on RAMP2 [CellTalkDB, Reactome; PMID 23745705]
AVP (Vasopressin-neurophysin 2-copeptin) acts on RAMP2 [CellTalkDB, Reactome; PMID 32196115]
CGA (Glycoprotein hormones alpha chain) acts on RAMP2 [CellTalkDB, Reactome; PMID 32196115]
CRH (Corticotropin-releasing hormone) acts on RAMP2 [CellTalkDB, Reactome; PMID 32196115]
DCLK3 (Serine/threonine-protein kinase DCLK3) acts on RAMP2 [Cellinker; PMID 30139742]
FSHB (Follitropin subunit beta) acts on RAMP2 [CellTalkDB, Reactome; PMID 32196115]
GCG (Pro-glucagon) acts on RAMP2 [CellTalkDB, Reactome; PMID 32196115]
GHRH (Somatoliberin) acts on RAMP2 [CellTalkDB, Reactome; PMID 32196115]
GIP (Gastric inhibitory polypeptide) acts on RAMP2 [CellTalkDB, Reactome; PMID 32196115]
INSL3 (Insulin-like 3) acts on RAMP2 [CellTalkDB, Reactome; PMID 32196115]
LHB (Lutropin subunit beta) acts on RAMP2 [CellTalkDB, Reactome; PMID 32196115]
NPS (Neuropeptide S) acts on RAMP2 [CellTalkDB, Reactome; PMID 32196115]
POMC (Pro-opiomelanocortin) acts on RAMP2 [CellTalkDB, Reactome; PMID 32196115]
PTH (Parathyroid hormone) acts on RAMP2 [CellTalkDB, Reactome; PMID 32196115]
PTH2 (Tuberoinfundibular peptide of 39 residues) acts on RAMP2 [CellTalkDB, Reactome; PMID 32196115]
PTHLH (Parathyroid hormone-related protein) acts on RAMP2 [CellTalkDB, Reactome; PMID 32196115]
RLN2 (Prorelaxin H2) acts on RAMP2 [CellTalkDB, Reactome; PMID 32196115]
RLN3 (Relaxin-3) acts on RAMP2 [CellTalkDB, Reactome; PMID 32196115]
SCT (Secretin) acts on RAMP2 [CellTalkDB, Reactome; PMID 32196115]
TSHB (Thyrotropin subunit beta) acts on RAMP2 [CellTalkDB, Reactome; PMID 32196115]
VIP (VIP peptides) acts on RAMP2 [CellTalkDB, Reactome; PMID 23745705]
Signalling regulators without a cited paper, each activates RAMP2: DAP [KEGG]
Binding partners, no direction known: CALCRL [HINT, HPRD, IntAct, Lit-BM-17; PMID 11387328, 22102369, 32296767, 10217420, 10767413, 12093471, 12419522, 9620797]

Intercellular roles and location: adhesion, cell adhesion, cell surface, extracellular, intracellular, plasma membrane, plasma membrane transmembrane, receptor, transmembrane